Text mining of the figure suggests these Homo sapiens genes: GRB2, PDK1, AKT1

Caption: Analysis of human inner ear transcriptome over-layed on a generic human neurotrophin signaling pathway. Purple/gray proteins represent gene products/proteins identified at 10 log folds expression over baseline in the cochlear transcriptome. This suggests that those particular signaling pathways play an active role in the inner ear. Both the high affinity Trk receptor which is found in the spiral ganglion and the low affinity p75NTR which is thought to be in Schwann and glial cells are represented. p75NTR was detectable at 2 log fold expression over baseline expression. The downstream signaling genes were expressed at significantly higher levels.
Paper: Detection of BDNF-Related Proteins in Human Perilymph in Patients With Hearing Loss. Ines de Vries, et al. Front Neurosci. 2019;13:214. PMC6445295, F1
Pathway figure: Analysis of human inner ear transcriptome over-layed on a generic human neurotrophin signaling pathway
